SynGO synapse annotation of Kcnj6
Organism: Mus musculus
Type: Gene Ontology causal activity model
Rationale: Figure 7: EM of immunoperoxidase labeled Girk2 (KCNJ6) showed both pre- and post-synaptic localization. "Electron micrographs of the distal part of the stratum radiatum of the hippocampal CA1 region showing colocalization for Rgs7 or Gβ5 (GNB5) with Girk2 (KCNJ6), as detected using a pre-embedding immunogold method. Labelling is shown with immunogold for the Rgs7 or Gβ5, and with immunoperoxidase for the Girk2 subunit. Postsynaptically, Rgs7 (panel A) or Gβ5 (panel B) were seen in dendritic spines (s) of presumed pyramidal cells immunopositive for Girk2. Presynaptically, Rgs7 (panel C) or Gβ5 (panel D) were detected in Girk2-positive axon terminal (at) establishing asymmetrical contact with a dendritic spine (s).". Experimental description: M&M: "Six young adult (P30) OF-1 mice obtained from the Animal House Facility at the School of Medicine of the University of Castilla-La Mancha were used in immunohistochemical experiments at the light and electron microscopic level." "The detailed characterization of the polyclonal Girk2 antibody has been described elsewhere (Aguado et al., 2008; Fernández-Alacid et al., 2009)." PMID:18088366 PMID:19558451
Gene products: Kcnj6

Annotated activities:
1. activity of Kcnj6 [electron microscopy, immunodetection assay: PMID 23804514]
   occurs in: presynapse (part of hippocampal formation) [PMID 23804514]